Hyou1 (MGI:MGI:108030)
Organism: Mus musculus
Type: Gene Ontology causal activity model

Annotated activities:
- Hyou1 acts causally upstream of or within response to ischemia [direct assay: PMID 9748521]